Regulon: sigF regulon
Species: Bacillus subtilis 168
Database: SubtiWiki
Description: RNA polymerase forespore-specific (early) sigma factor SigF
Regulator gene: RNA polymerase sporulation-specific sigma factor (sigma-F)
Function: transcription of sporulation genes (early forespore)
Locus: BSU_23450
References: PMID 16497325, 26506528

Activated targets (117):
Operon spoIIGA-sigE-sigG
  - spoIIGA (BSU_15310), Pro-SigE protease: sigma factor
  - sigE (BSU_15320), RNA polymerase sporulation mother cell-specific (early) sigma factor SigE: sigma factor
  - sigG (BSU_15330), RNA polymerase sporulation forespore-specific (late) sigma factor SigG: sigma factor
Operon spoIIP-yqxA
  - spoIIP (BSU_25530), cell wall hydrolase: sigma factor
  - yqxA (BSU_25520), unknown: sigma factor
Operon yloC-remA-gmk-yloH
  - yloC (BSU_15660), endoribonuclease YloC: sigma factor
  - remA (BSU_15670), regulator of the extracellular matrix genes: sigma factor
  - gmk (BSU_15680), guanylate kinase (GMP:dATP, dGMP:ATP): sigma factor
  - yloH (BSU_15690), omega subunit of RNA polymerase: sigma factor
- yhcM (BSU_09140), unknown: sigma factor
- ytzL (BSU_30739), unknown: sigma factor
Operon ctsR-mcsA-mcsB-clpC-radA-disA
  - ctsR (BSU_00830), transcription repressor: sigma factor
  - mcsA (BSU_00840), activator of McsB kinase activity: sigma factor
  - mcsB (BSU_00850), protein arginine kinase: sigma factor
  - clpC (BSU_00860), AAA unfoldase, ATPase subunit of the ClpC-ClpP protease: sigma factor
  - radA (BSU_00870), branch migration transferase, 6-O-methylguanine-DNA methyltransferase: sigma factor
  - disA (BSU_00880), DNA integrity scanning protein, has diadenylate cyclase activity: sigma factor
- spoIVB (BSU_24230), serine protease: sigma factor
Operon comGA-comGB-comGC-comGD-comGE-comGF-comGG-spoIIIL
  - comGA (BSU_24730), traffic ATPase: sigma factor
  - comGB (BSU_24720), DNA transport machinery: sigma factor
  - comGC (BSU_24710), major pilin: sigma factor
  - comGD (BSU_24700), minor pseudopilin: sigma factor
  - comGE (BSU_24690), minor pseudopilin: sigma factor
  - comGF (BSU_24680), DNA transport machinery: sigma factor
  - comGG (BSU_24670), minor pseudopilin: sigma factor
  - spoIIIL (BSU_24660), forespore factor for efficient signalling of SigK activation in the mother cell: sigma factor
- rppH (BSU_30630), 8-oxo-dGTPase (antimutator), RNA pyrophosphohydrolase: sigma factor
- yhfW (BSU_10390), unknown: sigma factor
- ypfB (BSU_22900), unknown: sigma factor
- csfG (new_1569226_1569349_c), forespore-specific ncRNA: sigma factor
Operon lnrL-lnrM-lnrN
  - lnrL (BSU_08310), ABC transporter (ATP-binding protein): sigma factor
  - lnrM (BSU_08320), ABC transporter (membrane protein): sigma factor
  - lnrN (BSU_08330), ABC transporter (membrane protein): sigma factor
- rsfA (BSU_37620), regulator of SigF activity: sigma factor
- yhfM (BSU_10280), unknown: sigma factor
- spoVT (BSU_00560), transcriptional regulator: sigma factor
Operon pbpI-ragB
  - pbpI (BSU_27310), penicillin-binding protein 4b: sigma factor
  - ragB, [a protein] glycosyltransferase booster: sigma factor
- spoIIR (BSU_36970), morphological chekcpoint for SigE processing: sigma factor
- ywnJ (BSU_36540), unknown: sigma factor
Operon spoIIAA-spoIIAB-sigF
  - spoIIAA (BSU_23470), anti-anti-SigF: sigma factor
  - spoIIAB (BSU_23460), anti-sigma factor, protein serine kinase: sigma factor
  - sigF (BSU_23450), RNA polymerase forespore-specific (early) sigma factor SigF: sigma factor
Operon ylbB-ylbC
  - ylbB (BSU_14950), unknown: sigma factor
  - ylbC (BSU_14960), unknown: sigma factor
Operon lplD-yetF
  - lplD (BSU_07130), alpha-galacturonidase: sigma factor
  - yetF (BSU_07140), inner spore membrane protein: sigma factor
- fin (BSU_00540), feedback inhibitor of SigF activity: sigma factor
- yhcN (BSU_09150), unknown: sigma factor
Operon cydA-cydB-cydC-cydD
  - cydA (BSU_38760), cytochrome bd ubiquinol oxidase (subunit I), high affinity terminal oxidase: sigma factor
  - cydB (BSU_38750), cytochrome bd ubiquinol oxidase (subunit II), high affinity terminal oxidase: sigma factor
  - cydC (BSU_38740), ABC transporter  (membrane protein): sigma factor
  - cydD (BSU_38730), ABC transporter  (ATP-binding protein): sigma factor
- katX (BSU_38630), catalase (major catalase in spores): sigma factor
- yyaC (BSU_40950), sporulation protein: sigma factor
- yqzG (BSU_24650), unknown: sigma factor
Operon ytfI-gerW
  - ytfI (BSU_29510), sporulation protein: sigma factor
  - gerW (BSU_29500), germination protein: sigma factor
Operon spoIIE-yabS-yabT-tilS-hprT-ftsH
  - spoIIE (BSU_00640), protein serine phosphatase, septum-associated PP2C: sigma factor
  - yabS (BSU_00650), unknown: sigma factor
  - yabT (BSU_00660), Ser/Thr kinase: sigma factor
  - tilS (BSU_00670), tRNAIle-lysidine synthetase: sigma factor
  - hprT (BSU_00680), hypoxanthine phosphoribosyltransferase: sigma factor
  - ftsH (BSU_00690), ATP-dependent metalloprotease: sigma factor
- spoIIQ (BSU_36550), part of the transmembrane channel linking the mother cell and the forespore: sigma factor
Operon csbX-bofC
  - csbX (BSU_27760), putative 2-oxoglutarate permease: sigma factor
  - bofC (BSU_27750), forespore regulator of the sigma-K checkpoint: sigma factor
- yuiC (BSU_32070), stationary phase survival protein, sporulation protein: sigma factor
- pbpG (BSU_37510), forespore-specific penicillin-binding protein 2d: sigma factor
Operon yrzR-yrzQ
  - yrzR (BSU_27469), unknown: sigma factor
  - yrzQ (BSU_27468), unknown: sigma factor
Operon ywzB-spoIIT-murAA
  - ywzB (BSU_36780), unknown: sigma factor
  - spoIIT (BSU_36770), co-activator (with SpoIIR) for triggering SpoIIGA-dependent processing of SigE: sigma factor
  - murAA (BSU_36760), UDP-N-acetylglucosamine 1-carboxyvinyltransferase: sigma factor
- yjbA (BSU_11410), metabolic differentiation factor A, adaptor protein: sigma factor
Operon dacF-spoIIAA-spoIIAB-sigF
  - dacF (BSU_23480), penicillin-binding protein I, D-alanyl-D-alanine carboxypeptidase: sigma factor
Operon yfhF-yfhE-yfhD
  - yfhF (BSU_08510), unknown: sigma factor
  - yfhE (BSU_08500), unknown: sigma factor
  - yfhD (BSU_08490), unknown: sigma factor
- yckD (BSU_03400), unknown: sigma factor
Operon yphA-seaA
  - yphA (BSU_22860), unknown: sigma factor
  - seaA (BSU_22850), unknown: sigma factor
Operon yqhH-yqhG
  - yqhH (BSU_24580), unknown: sigma factor
  - yqhG (BSU_24590), unknown: sigma factor
Operon yrdR-yrzO
  - yrdR (BSU_26620), unknown: sigma factor
  - yrzO (BSU_26619), unknown: sigma factor
Operon arsR-yqcK-arsB-arsC
  - arsR (BSU_25810), transcription repressor (ArsR family): sigma factor
  - yqcK (BSU_25800), unknown: sigma factor
  - arsB (BSU_25790), arsenite exporter: sigma factor
  - arsC (BSU_25780), arsenate reductase: sigma factor
- ymfJ (BSU_16880), unknown: sigma factor
- csfB (BSU_00240), inhibitor of SigG and SigE: sigma factor
Operon yqhQ-yqhP
  - yqhQ (BSU_24490), unknown: sigma factor
  - yqhP (BSU_24500), unknown: sigma factor
- citH (BSU_39060), secondary transporter of divalent metal ions/citrate complexes: sigma factor
Operon gpr-spoIIP
  - gpr (BSU_25540), germination protease (degradation of SASPs): sigma factor
- ypzI (BSU_22869), unknown: sigma factor
- lonB (BSU_28210), Lon-like ATP-dependent protease: sigma factor
Operon sspN-tlp
  - sspN (BSU_18020), small acid-soluble spore protein (minor): sigma factor
  - tlp (BSU_18030), thioredoxin-like protein: sigma factor
Operon tuaA/2-tuaA/1-tuaB-tuaC-tuaD-tuaE-tuaF-tuaG-tuaH
  - tuaA/2 (BSU_35610), lipid carrier sugar transferase: sigma factor
  - tuaA/1 (BSU_35609), lipid carrier sugar transferase: sigma factor
  - tuaB (BSU_35600), unknown: sigma factor
  - tuaC (BSU_35590), sugar transferase: sigma factor
  - tuaD (BSU_35580), UDP glucose 6-dehydrogenase: sigma factor
  - tuaE (BSU_35570), unknown: sigma factor
  - tuaF (BSU_35560), unknown: sigma factor
  - tuaG (BSU_35550), sugar transferase: sigma factor
  - tuaH (BSU_35540), sugar transferase: sigma factor
- gerD (BSU_01550), lipoprotein: sigma factor
Operon gerAA-gerAB-gerAC
  - gerAA (BSU_33050), part of the nutrient-gated GerAA-GerAB-GerAC ion channel: sigma factor
  - gerAB (BSU_33060), alanine sensor of the nutrient-gated GerAA-GerAB-GerAC ion channel: sigma factor
  - gerAC (BSU_33070), part of the nutrient-gated GerAA-GerAB-GerAC ion channel: sigma factor
- ytzC (BSU_30470), unknown: sigma factor
Operon rho-rpmE
  - rho (BSU_37080), transcriptional termination protein: sigma factor
  - rpmE (BSU_37070), ribosomal protein L31 (bL31): sigma factor
- yrrS (BSU_27300), hypothetical protein: sigma factor
